MNXR173209: Cholesteryl-beta-D-glucoside glucohydrolase

Reaction: alpha-D-glucose (MNXM1105027) + cholesterol (MNXM726122) = cholesteryl 3-beta-D-glucoside (MNXM735338) + H2O (WATER)
Mass and charge balanced.
EC numbers: 3.2.1.104 (steryl-beta-glucosidase)

The same reaction in each source database:
- ModelSEED rxn15208 (Cholesteryl-beta-D-glucoside glucohydrolase; R01460): H2O + Cholesteryl-beta-D-glucoside = Cholesterol + alpha-D-Glucose
